# T-box(Leu) regulon

Organism: Clostridium nexile DSM 1787
Source: RegPrecise 3
Regulator type: RNA regulatory element
Size: 1 genes in 1 operons
Method: comparative genomics reconstruction; positions are relative to the first gene's start codon

Regulated operons:
Operon leuS
  Element: TCAAAAAACATAGAT... at -419 (score 97)
  leuS (CLONEX_03143): Leucyl-tRNA synthetase (EC 6.1.1.4)

Biological process: Amino acid metabolism
Effector: Leu-tRNA
Regulator family: RF00230
Regulog: T-box(Leu) - Clostridiaceae
